piperidine
Mus musculus, Comparative Toxicogenomics Database, MeSH C032727

Interactions in context:
- piperidine inhibits the reaction [Cadmium Chloride results in decreased expression of BCL2 protein] (PMID 17706638)
- piperidine inhibits the reaction [Cadmium Chloride results in increased activity of CASP3 protein] (PMID 17706638)
- piperidine inhibits the reaction [Cadmium Chloride results in decreased secretion of IFNG protein] (PMID 17706638)
- piperidine inhibits the reaction [Cadmium Chloride results in decreased secretion of IL2 protein] (PMID 17706638)

Effects on cell and tissue processes:
- [bisphenol F affects heterocycle metabolic process] which results in decreased abundance of piperidine, in Liver (PMID 38685157)
